Regulon: ykkC-yxkD regulon
Species: Bacillus halodurans C-125
Database: RegPrecise 3
Biological process: Multidrug resistance
Regulator family: RF00442
Regulog: ykkC-yxkD - Bacillales
Regulator type: RNA regulatory element
Size: 2 genes in 1 operons
Method: comparative genomics reconstruction; positions are relative to the first gene's start codon

Regulated operons:
- ykkC-ykkD. Element: GCCAAATGTTTTCTA... at -155 (score 94.8). Genes: ykkC (BH0686): Quaternary ammonium compound-resistance protein sugE; ykkD (BH0685): Quaternary ammonium compound-resistance protein sugE.
